tertiary-amyl methyl ether
Danio rerio, Comparative Toxicogenomics Database, MeSH C096680

Tertiary-amyl methyl ether results in decreased expression of mRNA:
- mmp2, mmp9, wnt3a, wnt8a (PMID 22609741)

Effects on cell and tissue processes:
- tertiary-amyl methyl ether affects developmental process, in Embryonic Structures (PMID 22609741)
